MNXR151446: 2,6-dioxo-6-phenylhexanoate:NADP+ delta2-oxidoreductase

Reaction: 2-Hydroxy-6-oxo-6-phenylhexa-2,4-dienoate (MNXM1371070) + NADPH (MNXM738702) = 2,6-dioxo-6-phenylhexanoate (MNXM4272) + NADP(+) (MNXM5)
Mass and charge balanced.
Compounds:
- 2-Hydroxy-6-oxo-6-phenylhexa-2,4-dienoate (MNXM1371070; keggC:C01273), C12H10O4, charge 0, SMILES O=C(/C=C\C=C(/O)C(=O)O)C1=CC=CC=C1
- NADPH (MNXM738702; chebi:57783), C21H26N7O17P3, charge -4, SMILES NC(=O)C1=CN([C@@H]2O[C@H](COP(=O)([O-])OP(=O)([O-])OC[C@H]3O[C@@H](N4C=NC5=C4N=CN=C5N)[C@H](OP(=O)([O-])[O-])[C@@H]3O)[C@@H](O)[C@H]2O)C=CC1
- 2,6-dioxo-6-phenylhexanoate (MNXM4272; chebi:57479), C12H11O4, charge -1, SMILES O=C([O-])C(=O)CCCC(=O)C1=CC=CC=C1
- NADP(+) (MNXM5; chebi:58349), C21H25N7O17P3, charge -3, SMILES NC(=O)C1=CC=C[N+]([C@@H]2O[C@H](COP(=O)([O-])OP(=O)([O-])OC[C@H]3O[C@@H](N4C=NC5=C4N=CN=C5N)[C@H](OP(=O)([O-])[O-])[C@@H]3O)[C@@H](O)[C@H]2O)=C1
EC numbers: 1.3.1.40 (2-hydroxy-6-oxo-6-phenylhexa-2,4-dienoate reductase)

The same reaction in each source database:
- KEGG R03463 (2,6-dioxo-6-phenylhexanoate:NADP+ delta2-oxidoreductase): 2,6-Dioxo-6-phenylhexanoate + NADP+ <=> 2-Hydroxy-6-oxo-6-phenylhexa-2,4-dienoate + NADPH + H+
